Regulator: NuA4 complex
Type: complex
Organism: Homo sapiens
Identifier: SIGNOR-C459
Members: YEATS4, ACTL6A, ACTB, MBTD1, MORF4L2, VPS72, EPC2, KAT5, EP400, BRD8, EPC1, MEAF6, DMAP1, MRGBP, ING3, MORF4L1, RUVBL2, RUVBL1, TRRAP

Targets:
1. NuA4 complex (complex) down-regulates the activity of H4C1 by acetylation. PMID 14966270
2. NuA4 complex (complex) down-regulates the activity of Histone H2A (protein family) by acetylation. PMID 14966270